alpha-pentyl-3-(2-quinolinylmethoxy)benzenemethanol
Mus musculus, Comparative Toxicogenomics Database, MeSH C049740

Interactions in context:
- alpha-pentyl-3-(2-quinolinylmethoxy)benzenemethanol inhibits the reaction [4-hydroxy-2-nonenal results in increased expression of MMP9 protein] (PMID 19837106)
